Folic Acid (part 23 of 43)
Mus musculus, Comparative Toxicogenomics Database, MeSH D005492

- [Methionine deficiency co-treated with Choline deficiency co-treated with Folic Acid deficiency] results in increased expression of MIR155 mRNA (PMID 20548288)
- [[Methionine deficiency co-treated with Choline deficiency co-treated with Folic Acid deficiency] results in increased expression of MIR155 mRNA] which results in decreased expression of SOCS1 protein (PMID 20548288)
- [Methionine deficiency co-treated with Choline deficiency co-treated with Folic Acid deficiency] results in decreased expression of MIR15A mRNA (PMID 20548288)
- [Methionine deficiency co-treated with Choline deficiency co-treated with Folic Acid deficiency] results in increased expression of MIR15B mRNA (PMID 20548288)
- [Methionine deficiency co-treated with Choline deficiency co-treated with Folic Acid deficiency] results in increased expression of MIR183 mRNA (PMID 20548288)
- [Methionine deficiency co-treated with Choline deficiency co-treated with Folic Acid deficiency] results in increased expression of MIR1894 mRNA (PMID 20548288)
- [Methionine deficiency co-treated with Choline deficiency co-treated with Folic Acid deficiency] results in decreased expression of MIR191 mRNA (PMID 20548288)
- [Methionine deficiency co-treated with Choline deficiency co-treated with Folic Acid deficiency] results in decreased expression of MIR192 mRNA (PMID 20548288)
- [Methionine deficiency co-treated with Choline deficiency co-treated with Folic Acid deficiency] results in decreased expression of MIR1948 mRNA (PMID 20548288)
- [Methionine deficiency co-treated with Choline deficiency co-treated with Folic Acid deficiency] results in increased expression of MIR1983 mRNA (PMID 20548288)
- [Methionine deficiency co-treated with Choline deficiency co-treated with Folic Acid deficiency] results in increased expression of MIR200B mRNA (PMID 20548288)
- [Methionine deficiency co-treated with Choline deficiency co-treated with Folic Acid deficiency] results in increased expression of MIR200C mRNA (PMID 20548288)
- [Methionine deficiency co-treated with Choline deficiency co-treated with Folic Acid deficiency] results in decreased expression of MIR203 mRNA (PMID 20548288)
- [Methionine deficiency co-treated with Choline deficiency co-treated with Folic Acid deficiency] results in increased expression of MIR214 mRNA (PMID 20548288)
- [Methionine deficiency co-treated with Choline deficiency co-treated with Folic Acid deficiency] results in increased expression of MIR216B mRNA (PMID 20548288)
- [Methionine deficiency co-treated with Choline deficiency co-treated with Folic Acid deficiency] results in increased expression of MIR217 mRNA (PMID 20548288)
- [Methionine deficiency co-treated with Choline deficiency co-treated with Folic Acid deficiency] results in decreased expression of MIR22 mRNA (PMID 20548288)
- [Methionine deficiency co-treated with Choline deficiency co-treated with Folic Acid deficiency] results in increased expression of MIR221 mRNA (PMID 20548288)
- [Methionine deficiency co-treated with Choline deficiency co-treated with Folic Acid deficiency] results in increased expression of MIR222 mRNA (PMID 20548288)
- [Methionine deficiency co-treated with Choline deficiency co-treated with Folic Acid deficiency] results in increased expression of MIR224 mRNA (PMID 20548288)
- [Methionine deficiency co-treated with Choline deficiency co-treated with Folic Acid deficiency] results in decreased expression of MIR29C mRNA (PMID 20548288)
- [Methionine deficiency co-treated with Choline deficiency co-treated with Folic Acid deficiency] results in decreased expression of MIR30A mRNA (PMID 20548288)
- [Methionine deficiency co-treated with Choline deficiency co-treated with Folic Acid deficiency] results in decreased expression of MIR30D mRNA (PMID 20548288)
- [Methionine deficiency co-treated with Choline deficiency co-treated with Folic Acid deficiency] results in decreased expression of MIR30E mRNA (PMID 20548288)
- [Methionine deficiency co-treated with Choline deficiency co-treated with Folic Acid deficiency] results in decreased expression of MIR31 mRNA (PMID 20548288)
- [Methionine deficiency co-treated with Choline deficiency co-treated with Folic Acid deficiency] results in increased expression of MIR346 mRNA (PMID 20548288)
- [Methionine deficiency co-treated with Choline deficiency co-treated with Folic Acid deficiency] results in increased expression of MIR34A mRNA (PMID 20548288)
- [Methionine deficiency co-treated with Choline deficiency co-treated with Folic Acid deficiency] results in decreased expression of MIR351 mRNA (PMID 20548288)
- [Methionine deficiency co-treated with Choline deficiency co-treated with Folic Acid deficiency] results in increased expression of MIR379 mRNA (PMID 20548288)
- [Methionine deficiency co-treated with Choline deficiency co-treated with Folic Acid deficiency] results in increased expression of MIR382 mRNA (PMID 20548288)
- [Methionine deficiency co-treated with Choline deficiency co-treated with Folic Acid deficiency] results in increased expression of MIR421 mRNA (PMID 20548288)
- [Methionine deficiency co-treated with Choline deficiency co-treated with Folic Acid deficiency] results in decreased expression of MIR425 mRNA (PMID 20548288)
- [Methionine deficiency co-treated with Choline deficiency co-treated with Folic Acid deficiency] results in increased expression of MIR429 mRNA (PMID 20548288)
- [Methionine deficiency co-treated with Choline deficiency co-treated with Folic Acid deficiency] results in decreased expression of MIR455 mRNA (PMID 20548288)
- [Methionine deficiency co-treated with Choline deficiency co-treated with Folic Acid deficiency] results in increased expression of MIR466G mRNA (PMID 20548288)
- [Methionine deficiency co-treated with Choline deficiency co-treated with Folic Acid deficiency] results in increased expression of MIR466H mRNA (PMID 20548288)
- [Methionine deficiency co-treated with Choline deficiency co-treated with Folic Acid deficiency] results in increased expression of MIR466I mRNA (PMID 20548288)
- [Methionine deficiency co-treated with Choline deficiency co-treated with Folic Acid deficiency] results in increased expression of MIR466J mRNA (PMID 20548288)
- [Methionine deficiency co-treated with Choline deficiency co-treated with Folic Acid deficiency] results in decreased expression of MIR486 mRNA (PMID 20548288)
- [Methionine deficiency co-treated with Choline deficiency co-treated with Folic Acid deficiency] results in increased expression of MIR669C mRNA (PMID 20548288)
- [Methionine deficiency co-treated with Choline deficiency co-treated with Folic Acid deficiency] results in increased expression of MIR669F mRNA (PMID 20548288)
- [Methionine deficiency co-treated with Choline deficiency co-treated with Folic Acid deficiency] results in increased expression of MIR674 mRNA (PMID 20548288)
- [Methionine deficiency co-treated with Choline deficiency co-treated with Folic Acid deficiency] results in decreased expression of MIR676 mRNA (PMID 20548288)
- [Methionine deficiency co-treated with Choline deficiency co-treated with Folic Acid deficiency] results in increased expression of MIR708 mRNA (PMID 20548288)
- [Methionine deficiency co-treated with Choline deficiency co-treated with Folic Acid deficiency] results in increased expression of MIR714 mRNA (PMID 20548288)
- [Methionine deficiency co-treated with Choline deficiency co-treated with Folic Acid deficiency] results in increased expression of MIR762 mRNA (PMID 20548288)
- [Methionine deficiency co-treated with Choline deficiency co-treated with Folic Acid deficiency] results in decreased expression of MIR802 mRNA (PMID 20548288)
- [Methionine deficiency co-treated with Choline deficiency co-treated with Folic Acid deficiency] results in decreased expression of MIR872 mRNA (PMID 20548288)
- [Methionine deficiency co-treated with Choline deficiency co-treated with Folic Acid deficiency] results in decreased expression of MIR92B mRNA (PMID 20548288)
- [Methionine deficiency co-treated with Choline deficiency co-treated with Folic Acid deficiency] results in decreased expression of MIR99A mRNA (PMID 20548288)
- [Doxorubicin co-treated with Folic Acid] results in increased expression of MIRLET7F-1 mRNA (PMID 28608983)
- [1,2-Dimethylhydrazine co-treated with Folic Acid] results in increased expression of MIRT1 mRNA (PMID 22206623)
- [1,2-Dimethylhydrazine co-treated with Folic Acid] results in decreased expression of MIS18A mRNA (PMID 22206623)
- [1,2-Dimethylhydrazine co-treated with Folic Acid] results in decreased expression of MISP mRNA (PMID 22206623)
- [1,2-Dimethylhydrazine co-treated with Folic Acid] results in decreased expression of MIX23 mRNA (PMID 22206623)
- [Methionine co-treated with Choline co-treated with Folic Acid co-treated with Betaine co-treated with Vitamin B 12 co-treated with Zinc co-treated with Phenobarbital] results in increased expression of MKI67 mRNA (PMID 33549593)
- [Methionine deficiency co-treated with Choline deficiency co-treated with Folic Acid deficiency] results in increased expression of MKI67 mRNA (PMID 20938992)
- [1,2-Dimethylhydrazine co-treated with Folic Acid] results in increased expression of MKLN1 mRNA (PMID 22206623)
- [Methionine deficiency co-treated with Choline deficiency co-treated with Folic Acid deficiency] results in increased expression of MKNK1 mRNA (PMID 20938992)
- [1,2-Dimethylhydrazine co-treated with Folic Acid] results in decreased expression of MKRN1 mRNA (PMID 22206623)
- [1,2-Dimethylhydrazine co-treated with Folic Acid] results in decreased expression of MKRN2OS mRNA (PMID 22206623)
- [Methionine deficiency co-treated with Choline deficiency co-treated with Folic Acid deficiency] results in increased methylation of MKX gene (PMID 20938992)
- [Methionine deficiency co-treated with Choline deficiency co-treated with Folic Acid deficiency] results in decreased methylation of MLF2 gene (PMID 20938992)
- [1,2-Dimethylhydrazine co-treated with Folic Acid] results in decreased expression of MLH1 mRNA (PMID 22206623)
- [1,2-Dimethylhydrazine co-treated with Folic Acid] results in decreased expression of MLKL mRNA (PMID 22206623)
- Folic Acid inhibits the reaction [1,2-Dimethylhydrazine results in decreased expression of MLLT1 mRNA] (PMID 22206623)
- [Methionine deficiency co-treated with Choline deficiency co-treated with Folic Acid deficiency] results in increased expression of MLLT3 mRNA (PMID 20938992)
- Folic Acid inhibits the reaction [1,2-Dimethylhydrazine results in decreased expression of MLLT6 mRNA] (PMID 22206623)
- [Methionine deficiency co-treated with Choline deficiency co-treated with Folic Acid deficiency] results in increased methylation of MLLT6 gene (PMID 20938992)
- [Methionine deficiency co-treated with Choline deficiency co-treated with Folic Acid deficiency] results in increased expression of MLPH mRNA (PMID 20938992)
- [1,2-Dimethylhydrazine co-treated with Folic Acid] results in decreased expression of MLST8 mRNA (PMID 22206623)
- [1,2-Dimethylhydrazine co-treated with Folic Acid] results in decreased expression of MLX mRNA (PMID 22206623)
- [1,2-Dimethylhydrazine co-treated with Folic Acid] results in decreased expression of MLXIP mRNA (PMID 22206623)
- [Methionine deficiency co-treated with Choline deficiency co-treated with Folic Acid deficiency] results in decreased expression of MLXIPL mRNA (PMID 22872676)
- [1,2-Dimethylhydrazine co-treated with Folic Acid] results in decreased expression of MLYCD mRNA (PMID 22206623)
- [1,2-Dimethylhydrazine co-treated with Folic Acid] results in decreased expression of MMAA mRNA (PMID 22206623)
- [1,2-Dimethylhydrazine co-treated with Folic Acid] results in decreased expression of MMACHC mRNA (PMID 22206623)
- [1,2-Dimethylhydrazine co-treated with Folic Acid] results in increased expression of MMADHC mRNA (PMID 22206623)
- Folic Acid inhibits the reaction [1,2-Dimethylhydrazine results in decreased expression of MMGT1 mRNA] (PMID 22206623)
- [Methionine deficiency co-treated with Choline deficiency co-treated with Folic Acid deficiency] results in decreased methylation of MMGT1 gene (PMID 20938992)
- [1,2-Dimethylhydrazine co-treated with Folic Acid] results in increased expression of MMGT2 mRNA (PMID 22206623)
- Folic Acid inhibits the reaction [1,2-Dimethylhydrazine results in increased expression of MMP11 mRNA] (PMID 22206623)
- [Methionine deficiency co-treated with Choline deficiency co-treated with Folic Acid deficiency] results in increased expression of MMP12 mRNA (PMID 20938992)
- [Methionine deficiency co-treated with Choline deficiency co-treated with Folic Acid deficiency] results in increased expression of MMP13 mRNA (PMID 20938992)
- Folic Acid inhibits the reaction [1,2-Dimethylhydrazine results in increased expression of MMP14 mRNA] (PMID 22206623)
- [Methionine deficiency co-treated with Choline deficiency co-treated with Folic Acid deficiency] results in decreased methylation of MMP17 gene (PMID 20938992)
- Folic Acid inhibits the reaction [1,2-Dimethylhydrazine results in decreased expression of MMP19 mRNA] (PMID 22206623)
- [1,2-Dimethylhydrazine co-treated with Folic Acid] results in decreased expression of MMP2 mRNA (PMID 22206623)
- [Choline deficiency co-treated with Folic Acid deficiency] results in increased expression of MMP2 mRNA (PMID 23439872)
- Decitabine inhibits the reaction [Folic Acid results in increased expression of MMP2 mRNA] (PMID 39617304)
- [Methionine deficiency co-treated with Choline deficiency co-treated with Folic Acid deficiency] results in increased expression of MMP2 mRNA (PMID 20548288, 20938992)
- trichostatin A promotes the reaction [Folic Acid results in increased expression of MMP2 mRNA] (PMID 39617304)
- [Methionine deficiency co-treated with Choline deficiency co-treated with Folic Acid deficiency] results in increased expression of MMP23 mRNA (PMID 20938992)
- [Methionine deficiency co-treated with Choline deficiency co-treated with Folic Acid deficiency] results in increased expression of MMP24 mRNA (PMID 20938992)
- [Methionine deficiency co-treated with Choline deficiency co-treated with Folic Acid deficiency] results in increased expression of MMP3 mRNA (PMID 20548288, 20938992)
- [Choline deficiency co-treated with Folic Acid deficiency co-treated with Methionine deficiency] results in increased expression of MMP7 mRNA (PMID 29127188)
- [Methionine deficiency co-treated with Choline deficiency co-treated with Folic Acid deficiency] results in increased expression of MMP8 mRNA (PMID 20938992)
- [Choline deficiency co-treated with Folic Acid deficiency] results in increased expression of MMP9 mRNA (PMID 23439872)
- [Methionine deficiency co-treated with Choline deficiency co-treated with Folic Acid deficiency] results in increased methylation of MND1 gene (PMID 20938992)
- [Methionine deficiency co-treated with Choline deficiency co-treated with Folic Acid deficiency] results in increased expression of MNS1 mRNA (PMID 20938992)
- [1,2-Dimethylhydrazine co-treated with Folic Acid] results in decreased expression of MNT mRNA (PMID 22206623)
- [1,2-Dimethylhydrazine co-treated with Folic Acid] results in decreased expression of MOB1A mRNA (PMID 22206623)
- [1,2-Dimethylhydrazine co-treated with Folic Acid] results in decreased expression of MOB2 mRNA (PMID 22206623)
- [1,2-Dimethylhydrazine co-treated with Folic Acid] results in decreased expression of MOB3A mRNA (PMID 22206623)
- [1,2-Dimethylhydrazine co-treated with Folic Acid] results in decreased expression of MOB4 mRNA (PMID 22206623)
- [Methionine deficiency co-treated with Choline deficiency co-treated with Folic Acid deficiency] results in decreased methylation of MOB4 gene (PMID 20938992)
- [1,2-Dimethylhydrazine co-treated with Folic Acid] results in increased expression of MOCS1 mRNA (PMID 22206623)
- [Methionine deficiency co-treated with Choline deficiency co-treated with Folic Acid deficiency] results in decreased expression of MOCS1 mRNA (PMID 20938992)
- [1,2-Dimethylhydrazine co-treated with Folic Acid] results in decreased expression of MOCS2 mRNA (PMID 22206623)
- [1,2-Dimethylhydrazine co-treated with Folic Acid] results in decreased expression of MOCS3 mRNA (PMID 22206623)
- [Choline deficiency co-treated with Folic Acid deficiency co-treated with Methionine deficiency] results in decreased expression of MOGAT1 mRNA (PMID 29127188)
- [Methionine deficiency co-treated with Choline deficiency co-treated with Folic Acid deficiency] results in increased expression of MOGAT2 mRNA (PMID 20938992)
- Folic Acid inhibits the reaction [1,2-Dimethylhydrazine results in increased expression of MOGS mRNA] (PMID 22206623)
- [Methionine deficiency co-treated with Choline deficiency co-treated with Folic Acid deficiency] results in decreased methylation of and results in increased expression of MOK (PMID 20938992)
- [Methionine deficiency co-treated with Choline deficiency co-treated with Folic Acid deficiency] results in decreased methylation of MOK gene (PMID 20938992)
- [Methionine deficiency co-treated with Choline deficiency co-treated with Folic Acid deficiency] results in increased expression of MOK mRNA (PMID 20938992)
- [1,2-Dimethylhydrazine co-treated with Folic Acid] results in decreased expression of MON1A mRNA (PMID 22206623)
- Folic Acid inhibits the reaction [1,2-Dimethylhydrazine results in decreased expression of MON1B mRNA] (PMID 22206623)
- [1,2-Dimethylhydrazine co-treated with Folic Acid] results in decreased expression of MON2 mRNA (PMID 22206623)
- [Methionine deficiency co-treated with Choline deficiency co-treated with Folic Acid deficiency] results in increased expression of MORC4 mRNA (PMID 20938992)
- [1,2-Dimethylhydrazine co-treated with Folic Acid] results in decreased expression of MORF4L1 mRNA (PMID 22206623)
- [Methionine deficiency co-treated with Choline deficiency co-treated with Folic Acid deficiency] results in decreased methylation of MORF4L1 gene (PMID 20938992)
- [1,2-Dimethylhydrazine co-treated with Folic Acid] results in decreased expression of MORF4L2 mRNA (PMID 22206623)
- [1,2-Dimethylhydrazine co-treated with Folic Acid] results in decreased expression of MORN4 mRNA (PMID 22206623)
- Folic Acid inhibits the reaction [1,2-Dimethylhydrazine results in decreased expression of MOSPD1 mRNA] (PMID 22206623)
- [1,2-Dimethylhydrazine co-treated with Folic Acid] results in increased expression of MOSPD3 mRNA (PMID 22206623)
- [Methionine deficiency co-treated with Choline deficiency co-treated with Folic Acid deficiency] results in decreased expression of MOSPD3 mRNA (PMID 20938992)
- [1,2-Dimethylhydrazine co-treated with Folic Acid] results in decreased expression of MPC1 mRNA (PMID 22206623)
- [1,2-Dimethylhydrazine co-treated with Folic Acid] results in decreased expression of MPC2 mRNA (PMID 22206623)
- [Methionine deficiency co-treated with Choline deficiency co-treated with Folic Acid deficiency] results in decreased methylation of MPC2 gene (PMID 20938992)
- [1,2-Dimethylhydrazine co-treated with Folic Acid] results in decreased expression of MPDU1 mRNA (PMID 22206623)
- [Methionine deficiency co-treated with Choline deficiency co-treated with Folic Acid deficiency] results in decreased methylation of MPDZ gene (PMID 20938992)
- [1,2-Dimethylhydrazine co-treated with Folic Acid] results in decreased expression of MPG mRNA (PMID 22206623)
- [1,2-Dimethylhydrazine co-treated with Folic Acid] results in decreased expression of MPHOSPH6 mRNA (PMID 22206623)
- [Methionine deficiency co-treated with Choline deficiency co-treated with Folic Acid deficiency] results in increased expression of MPHOSPH6 mRNA (PMID 20938992)
- [1,2-Dimethylhydrazine co-treated with Folic Acid] results in increased expression of MPHOSPH8 mRNA (PMID 22206623)
- [1,2-Dimethylhydrazine co-treated with Folic Acid] results in decreased expression of MPI mRNA (PMID 22206623)
- [1,2-Dimethylhydrazine co-treated with Folic Acid] results in decreased expression of MPLKIP mRNA (PMID 22206623)
- [1,2-Dimethylhydrazine co-treated with Folic Acid] results in decreased expression of MPND mRNA (PMID 22206623)
- Trimetazidine inhibits the reaction [Folic Acid results in increased expression of MPO protein] (PMID 35191561)
- [1,2-Dimethylhydrazine co-treated with Folic Acid] results in decreased expression of MPP1 mRNA (PMID 22206623)
- [Methionine deficiency co-treated with Choline deficiency co-treated with Folic Acid deficiency] results in increased methylation of MPP2 gene (PMID 20938992)
- [Methionine deficiency co-treated with Choline deficiency co-treated with Folic Acid deficiency] results in decreased methylation of MPP7 gene (PMID 20938992)
- [Methionine deficiency co-treated with Choline deficiency co-treated with Folic Acid deficiency] results in decreased methylation of and results in increased expression of MPPE1 (PMID 20938992)
- [Methionine deficiency co-treated with Choline deficiency co-treated with Folic Acid deficiency] results in decreased methylation of MPPE1 gene (PMID 20938992)
- [1,2-Dimethylhydrazine co-treated with Folic Acid] results in decreased expression of MPRIP mRNA (PMID 22206623)
- Folic Acid inhibits the reaction [1,2-Dimethylhydrazine results in decreased expression of MPST mRNA] (PMID 22206623)
- [Methionine deficiency co-treated with Choline deficiency co-treated with Folic Acid deficiency] results in decreased expression of MPST mRNA (PMID 20938992)
- [1,2-Dimethylhydrazine co-treated with Folic Acid] results in decreased expression of MPV17 mRNA (PMID 22206623)
- [1,2-Dimethylhydrazine co-treated with Folic Acid] results in decreased expression of MPV17L2 mRNA (PMID 22206623)
- [1,2-Dimethylhydrazine co-treated with Folic Acid] results in decreased expression of MPZL1 mRNA (PMID 22206623)
- [Methionine deficiency co-treated with Choline deficiency co-treated with Folic Acid deficiency] results in increased expression of MPZL1 mRNA (PMID 20938992)
- Folic Acid inhibits the reaction [lipopolysaccharide, E coli O55-B5 results in decreased expression of MRC1 mRNA] (PMID 27738387)
- [Methionine deficiency co-treated with Choline deficiency co-treated with Folic Acid deficiency] results in decreased methylation of MRE11A gene (PMID 20938992)
- [Methionine deficiency co-treated with Choline deficiency co-treated with Folic Acid deficiency] results in decreased methylation of MREG gene (PMID 20938992)
- [1,2-Dimethylhydrazine co-treated with Folic Acid] results in decreased expression of MRFAP1 mRNA (PMID 22206623)
- Folic Acid inhibits the reaction [1,2-Dimethylhydrazine results in increased expression of MRGPRF mRNA] (PMID 22206623)
- [1,2-Dimethylhydrazine co-treated with Folic Acid] results in decreased expression of MRI1 mRNA (PMID 22206623)
- [Methionine deficiency co-treated with Choline deficiency co-treated with Folic Acid deficiency] results in decreased methylation of MRM2 gene (PMID 20938992)
- [Methionine deficiency co-treated with Choline deficiency co-treated with Folic Acid deficiency] results in decreased methylation of MRM3 gene (PMID 20938992)
- [1,2-Dimethylhydrazine co-treated with Folic Acid] results in decreased expression of MRPL10 mRNA (PMID 22206623)
- [1,2-Dimethylhydrazine co-treated with Folic Acid] results in increased expression of MRPL11 mRNA (PMID 22206623)
- Folic Acid inhibits the reaction [1,2-Dimethylhydrazine results in increased expression of MRPL12 mRNA] (PMID 22206623)
- [1,2-Dimethylhydrazine co-treated with Folic Acid] results in decreased expression of MRPL13 mRNA (PMID 22206623)
- [1,2-Dimethylhydrazine co-treated with Folic Acid] results in decreased expression of MRPL14 mRNA (PMID 22206623)
- Folic Acid inhibits the reaction [1,2-Dimethylhydrazine results in decreased expression of MRPL17 mRNA] (PMID 22206623)
- [Methionine deficiency co-treated with Choline deficiency co-treated with Folic Acid deficiency] results in increased methylation of MRPL17 gene (PMID 20938992)
- [1,2-Dimethylhydrazine co-treated with Folic Acid] results in decreased expression of MRPL18 mRNA (PMID 22206623)
- [1,2-Dimethylhydrazine co-treated with Folic Acid] results in increased expression of MRPL2 mRNA (PMID 22206623)
- [1,2-Dimethylhydrazine co-treated with Folic Acid] results in decreased expression of MRPL20 mRNA (PMID 22206623)
- [1,2-Dimethylhydrazine co-treated with Folic Acid] results in decreased expression of MRPL22 mRNA (PMID 22206623)
- [1,2-Dimethylhydrazine co-treated with Folic Acid] results in decreased expression of MRPL23 mRNA (PMID 22206623)
- [1,2-Dimethylhydrazine co-treated with Folic Acid] results in decreased expression of MRPL27 mRNA (PMID 22206623)
- Folic Acid inhibits the reaction [1,2-Dimethylhydrazine results in increased expression of MRPL28 mRNA] (PMID 22206623)
- [1,2-Dimethylhydrazine co-treated with Folic Acid] results in decreased expression of MRPL3 mRNA (PMID 22206623)
- Folic Acid inhibits the reaction [1,2-Dimethylhydrazine results in increased expression of MRPL32 mRNA] (PMID 22206623)
- [1,2-Dimethylhydrazine co-treated with Folic Acid] results in decreased expression of MRPL33 mRNA (PMID 22206623)
- [Methionine deficiency co-treated with Choline deficiency co-treated with Folic Acid deficiency] results in decreased methylation of MRPL33 gene (PMID 20938992)
- [1,2-Dimethylhydrazine co-treated with Folic Acid] results in decreased expression of MRPL34 mRNA (PMID 22206623)
- [1,2-Dimethylhydrazine co-treated with Folic Acid] results in decreased expression of MRPL36 mRNA (PMID 22206623)
- Folic Acid inhibits the reaction [1,2-Dimethylhydrazine results in increased expression of MRPL37 mRNA] (PMID 22206623)
- [Methionine deficiency co-treated with Choline deficiency co-treated with Folic Acid deficiency] results in increased expression of MRPL38 mRNA (PMID 20938992)
- [1,2-Dimethylhydrazine co-treated with Folic Acid] results in decreased expression of MRPL39 mRNA (PMID 22206623)
- Folic Acid inhibits the reaction [1,2-Dimethylhydrazine results in increased expression of MRPL40 mRNA] (PMID 22206623)
- Folic Acid inhibits the reaction [1,2-Dimethylhydrazine results in decreased expression of MRPL41 mRNA] (PMID 22206623)
- [1,2-Dimethylhydrazine co-treated with Folic Acid] results in decreased expression of MRPL42 mRNA (PMID 22206623)
- [1,2-Dimethylhydrazine co-treated with Folic Acid] results in decreased expression of MRPL43 mRNA (PMID 22206623)
- [1,2-Dimethylhydrazine co-treated with Folic Acid] results in decreased expression of MRPL44 mRNA (PMID 22206623)
- [1,2-Dimethylhydrazine co-treated with Folic Acid] results in decreased expression of MRPL46 mRNA (PMID 22206623)
- [1,2-Dimethylhydrazine co-treated with Folic Acid] results in increased expression of MRPL48 mRNA (PMID 22206623)
- [1,2-Dimethylhydrazine co-treated with Folic Acid] results in decreased expression of MRPL50 mRNA (PMID 22206623)
- [1,2-Dimethylhydrazine co-treated with Folic Acid] results in decreased expression of MRPL51 mRNA (PMID 22206623)
- [1,2-Dimethylhydrazine co-treated with Folic Acid] results in decreased expression of MRPL52 mRNA (PMID 22206623)
- [1,2-Dimethylhydrazine co-treated with Folic Acid] results in decreased expression of MRPL53 mRNA (PMID 22206623)
- [Methionine deficiency co-treated with Choline deficiency co-treated with Folic Acid deficiency] results in increased methylation of MRPL53 gene (PMID 20938992)
- [1,2-Dimethylhydrazine co-treated with Folic Acid] results in decreased expression of MRPL54 mRNA (PMID 22206623)
- [1,2-Dimethylhydrazine co-treated with Folic Acid] results in decreased expression of MRPL55 mRNA (PMID 22206623)
- [1,2-Dimethylhydrazine co-treated with Folic Acid] results in increased expression of MRPL57 mRNA (PMID 22206623)
- [Methionine deficiency co-treated with Choline deficiency co-treated with Folic Acid deficiency] results in decreased methylation of MRPL57 gene (PMID 20938992)
- [Methionine deficiency co-treated with Choline deficiency co-treated with Folic Acid deficiency] results in increased methylation of MRPL58 gene (PMID 20938992)
- [1,2-Dimethylhydrazine co-treated with Folic Acid] results in decreased expression of MRPL9 mRNA (PMID 22206623)
- [1,2-Dimethylhydrazine co-treated with Folic Acid] results in decreased expression of MRPS10 mRNA (PMID 22206623)
- [1,2-Dimethylhydrazine co-treated with Folic Acid] results in decreased expression of MRPS11 mRNA (PMID 22206623)
- [1,2-Dimethylhydrazine co-treated with Folic Acid] results in decreased expression of MRPS12 mRNA (PMID 22206623)
- [1,2-Dimethylhydrazine co-treated with Folic Acid] results in decreased expression of MRPS15 mRNA (PMID 22206623)
- [1,2-Dimethylhydrazine co-treated with Folic Acid] results in decreased expression of MRPS16 mRNA (PMID 22206623)
- [1,2-Dimethylhydrazine co-treated with Folic Acid] results in decreased expression of MRPS17 mRNA (PMID 22206623)
- [1,2-Dimethylhydrazine co-treated with Folic Acid] results in decreased expression of MRPS18A mRNA (PMID 22206623)
- [Methionine deficiency co-treated with Choline deficiency co-treated with Folic Acid deficiency] results in decreased methylation of MRPS18A gene (PMID 20938992)
- Folic Acid inhibits the reaction [1,2-Dimethylhydrazine results in increased expression of MRPS2 mRNA] (PMID 22206623)
- [1,2-Dimethylhydrazine co-treated with Folic Acid] results in increased expression of MRPS21 mRNA (PMID 22206623)
- [1,2-Dimethylhydrazine co-treated with Folic Acid] results in decreased expression of MRPS22 mRNA (PMID 22206623)
- [1,2-Dimethylhydrazine co-treated with Folic Acid] results in decreased expression of MRPS23 mRNA (PMID 22206623)
- [1,2-Dimethylhydrazine co-treated with Folic Acid] results in decreased expression of MRPS24 mRNA (PMID 22206623)
- [Methionine deficiency co-treated with Choline deficiency co-treated with Folic Acid deficiency] results in decreased methylation of MRPS24 gene (PMID 20938992)
